An enzyme

This enzyme is Transferred to 3.4.19.3.
EC 3.4.11.8
Class: Hydrolases > Acting on peptide bonds (peptidases) > Aminopeptidases

## Comment
- Transferred entry: pyroglutamyl aminopeptidase. Now EC 3.4.19.3, pyroglutamyl-peptidase I

## History
- EC 3.4.11.8 created 1972, deleted 1981
